CTP biosynthesis via de novo pathway in Escherichia coli O81 (strain ED1a)

Class: Pyrimidine metabolism

Sub-pathway: CTP from UDP
Step 2 of 2: CTP synthase, gene pyrG (ECED1_3233), UniProt B7MZ76, EC 6.3.4.2
  UTP + L-glutamine + ATP + H2O = CTP + L-glutamate + ADP + phosphate + 2 H(+) [RHEA:26426]
  L-glutamine + H2O = L-glutamate + NH4(+) [RHEA:15889]
  UTP + NH4(+) + ATP = CTP + ADP + phosphate + 2 H(+) [RHEA:16597]
  Regulation: Allosterically activated by GTP, when glutamine is the substrate; GTP has no effect on the reaction when ammonia is the substrate. The allosteric effector GTP functions by stabilizing the protein conformation that binds the tetrahedral intermediate(s) formed during glutamine hydrolysis. Inhibited by the product CTP, via allosteric rather than competitive inhibition.
  Evidence for the pathway: by sequence model
